Automatic matches of the figure's words to Homo sapiens gene names (unchecked): LDLR, HMGCR, ABCA1

Caption: Cholesterol homeostasis in normal cells. Cells obtain cholesterol primarily through one of two mechanisms: (1) by synthesizing it de novo from acetyl CoA generated from glycolysis and (2) through exogenous uptake by low density lipoprotein receptors (LDLR). Cholesterol can negatively regulate its own levels through (3) the inhibition of proteolytic processing and nuclear import of sterol regulatory element binding proteins (SREBP2), leading to a decrease in activity in the mevalonate pathway or (4) through its conversion to oxysterols that activate liver X receptors (LXRs). LXRs lower cellular cholesterol levels by (5) inducing the transcription of the E3 ubiquitin ligase, IDOL, which ubiquitinates LDLR, and (6) by upregulating expression of the cholesterol efflux pump, ABCA1. SCAP: SREBP cleavage-activating protein; ER: endoplasmic reticulum.
Paper: Cholesterol Metabolism: A Potential Therapeutic Target in Glioblastoma. Fahim Ahmad, et al. Cancers (Basel). 2019 Feb;11(2):146. PMC6406281, F1
Pathway figure: Cholesterol homeostasis in normal cells
